Signaling network regulating sodium-potassium-chloride cotransporter (NKCC2) and Na/H exchanger (NHE3) in thick ascending limb (TAL) cells
From Molecules to Mechanisms: Functional Proteomics and Its Application to Renal Tubule Physiology. Markus M. Rinschen, et al. Physiol Rev. 2018 Oct 1;98(4):2571-2606. PMC6335097, F8

Signaling network regulating sodium-potassium-chloride cotransporter (NKCC2) and Na/H exchanger (NHE3) in thick ascending limb (TAL) cells. A proposed signaling network for various stimuli that upregulate NKCC2 and NHE3 activities in TAL cells is shown. Parathyroid hormone (PTH), glucagon, calcitonin, vasopressin, and β-adrenergic agonists mainly activate the adenylyl cyclase/cAMP pathway, which subsequently activates protein kinase A (PKA). Other downstream mediators of cAMP, which phosphorylate T96 of NKCC2 and S552 of NHE3, are still unidentified. The low-chloride hypoosmotic condition also activates NKCC2 through WNK/SPAK/OSR and AMPK pathways. S87 of NKCC2 is also found to be phosphorylated in the low-chloride condition; however, the kinase responsible for this phosphorylation is still unidentified.
